Left side:
- a very long-chain fatty acid [very long-chain fatty acid anion] (outside): CHEBI:58950; formula CO2R, charge -1; SMILES *C(=O)[O-]
Right side:
- a very long-chain fatty acid [very long-chain fatty acid anion] (inside): CHEBI:58950; formula CO2R, charge -1; SMILES *C(=O)[O-]
Reaction SMILES (left to right): *C(=O)[O-]>>*C(=O)[O-]
Status: approved, transport across a membrane, chemically balanced.

Enzymes curated in Swiss-Prot (5 proteins, 5 organisms):
- Homo sapiens (Human): CD36, Platelet glycoprotein 4 (P16671; experimental; PMID:21395585)
- Rattus norvegicus (Rat): Cd36, Platelet glycoprotein 4 (Q07969; experimental; PMID:18332148)
- Bos taurus (Bovine): CD36, Platelet glycoprotein 4 (P26201; by similarity)
- Mesocricetus auratus (Golden hamster): CD36, Platelet glycoprotein 4 (P70110; by similarity)
- Mus musculus (Mouse): Cd36, Platelet glycoprotein 4 (Q08857; curator inference; PMID:18332148)

Literature: PMID:18332148

These participants make up RHEA:86471: a very long-chain fatty acid(out) = a very long-chain fatty acid(in)
Specific form of: a fatty acid(in) = a fatty acid(out) (RHEA:38879)
General form of 2 reaction(s):
- tetracosanoate(out) = tetracosanoate(in) (RHEA:45260)
- hexacosanoate(out) = hexacosanoate(in) (RHEA:86479)
